A compound

## Properties
* Formula: C19H18O6
* Exact mass: 342.1103
* Mol weight: 342.3426

## Classification
* Lipids > PK  Polyketides > PK12 Flavonoids > PK1205 Isoflavonoids

The compound described above: 5,6,7,4'-Tetramethoxyisoflavone
KEGG compound C15076
Also called: 3-(4-Methoxyphenyl)-5,6,7-trimethoxy-4H-1-benzopyran-4-one

## Cross-references
* CAS: 4332-73-4
* PubChem: 17396073
* ChEBI: 79596
* NIKKAJI: J2.792.347J
